Pathway figure: Molecular mechanism of SGGY-suppressed H2O2-induced SH-SY5Y cells’ cytotoxicity
Paper: Neuroprotective Effects of a Novel Tetrapeptide SGGY from Walnut against H2O2-Stimulated Oxidative Stress in SH-SY5Y Cells: Possible Involved JNK, p38 and Nrf2 Signaling Pathways. Li Feng, et al. Foods. 2023 Apr;12(7). PMC10094291, F7
Possible Homo sapiens genes, matched automatically to the figure's text: GABPA, NFE2L2, SOD1, SOD2, SOD3, MAPK1, MAPK3, MAPK11, MAPK12, MAPK13, MAPK14, MAPK8, MAPK9, MAPK10, MMP1, MMP2, MMP3, MMP7, MMP8, MMP9, MMP10, MMP11, MMP12, MMP13, MMP14, MMP15, MMP16, MMP17, MMP19, MMP20, MMP21, MMP23B, MMP24, MMP25, MMP26, MMP27, MMP28, CRK, AIMP2, GRAP2, AHSA1, POLDIP2, CAT, CRAT, GLYAT

Caption: Molecular mechanism of SGGY-suppressed H2O2-induced SH-SY5Y cells’ cytotoxicity. H2O2 increases the level of intracellular ROS, and then the oxidative stress induced by H2O2 triggers the JNK, p38, and Nrf2 signaling pathways. While SGGY pre-treatment attenuates the generation of intracellular ROS and dysfunction of mitochondria, it suppresses the phosphorylation of JNK and p38 and promotes the nuclear translations of Nrf2 to improve the antioxidant capacity of cells, thereby enhancing the activity of cells. The arrows in green highlight the primary roles of SGGY in protecting SH-SY5Y cells from H2O2-stimulated oxidative stress.
